A compound

[Properties]
* Formula: C15H26O
* Exact mass: 222.1984
* Mol weight: 222.37

[Classification]
* Lipids > PR  Prenol lipids > PR01 Isoprenoids > PR0103 C15 isoprenoids (sesquiterpenes) > PR010355 Daucane sesquiterpenoids
* Phytochemical compounds > Terpenoids > Sesquiterpenoids (C15) > Others

This compound is Carotol.
KEGG compound C09628
Also called: (+)-8-Daucen-5-ol

[Cross-references]
* CAS: 465-28-1
* PubChem: 11818
* ChEBI: 3431
* LIPIDMAPS: LMPR0103550001
* KNApSAcK: C00003109
* J-GLOBAL: J9.370J
